Pathway: N-acetylmuramate degradation
Organism: Salmonella dublin (strain CT_02021853)

Class: Amino-sugar metabolism

Member: N-acetylmuramic acid 6-phosphate etherase, gene murQ (SeD_A2949), UniProt B5FRB5, EC 4.2.1.126
  N-acetyl-D-muramate 6-phosphate + H2O = N-acetyl-D-glucosamine 6-phosphate + (R)-lactate [RHEA:26410]
  Function: Specifically catalyzes the cleavage of the D-lactyl ether substituent of MurNAc 6-phosphate, producing GlcNAc 6-phosphate and D-lactate. Together with AnmK, is also required for the utilization of anhydro-N-acetylmuramic acid (anhMurNAc) either imported from the medium or derived from its own cell wall murein, and thus plays a role in cell wall recycling.
  Evidence for the pathway: by sequence model
